Cytarabine (part 2 of 2)
Homo sapiens, Comparative Toxicogenomics Database, MeSH D003561

- Cytarabine promotes the reaction [Gemcitabine results in increased apoptotic process], in Leukocytes, Mononuclear, Tumor Cells, Cultured (PMID 9172997)
- Cytarabine promotes the reaction [Paclitaxel results in increased apoptotic process], in Jurkat Cells (PMID 12853972)
- Cytarabine promotes the reaction [TNFSF10 protein results in increased apoptotic process], in HL-60 Cells (PMID 18549619)
- Cytarabine results in increased apoptotic process, in HL-60 Cells (PMID 10557064, 1450413, 15631654)
- Cytarabine results in increased apoptotic process, in Jurkat Cells (PMID 12853972, 9619762)
- Cytarabine results in increased apoptotic process, in Tumor Cells, Cultured (PMID 10200513, 12781215, 16818278)
- Cytarabine results in increased apoptotic process, in Cell Line, Tumor (PMID 10891466, 10921050, 16818268)
- Cytarabine results in increased apoptotic process, in K562 Cells (PMID 11573427)
- Cytarabine results in increased apoptotic process, in Blood Cells, HL-60 Cells (PMID 10353256)
- Cytarabine results in increased apoptotic process, in U937 Cells (PMID 7949469)
- Cytarabine results in increased apoptotic process, in Cells, Cultured (PMID 10470093)
- Cytarabine results in increased apoptotic process, in Myeloid Cells, Tumor Cells, Cultured (PMID 11154976)
- Cytarabine results in increased apoptotic process, in Bone Marrow, Leukocytes, Mononuclear, Cells, Cultured (PMID 15815728)
- Cytarabine results in increased apoptotic process, in Bone Marrow, Myeloid Cells, Cell Line, Tumor (PMID 12165291)
- Cytarabine results in increased apoptotic process, in B-Lymphocytes, Cell Line, Tumor (PMID 39613235)
- [Docetaxel co-treated with Cytarabine] promotes the reaction [fludarabine results in increased apoptotic process], in Tumor Cells, Cultured (PMID 9703875)
- edelfosine promotes the reaction [Cytarabine results in increased apoptotic process], in HL-60 Cells (PMID 9295281)
- [[[Fatty Acids, Omega-3 results in increased abundance of [Eicosapentaenoic Acid co-treated with Docosahexaenoic Acids]] co-treated with [ferric ammonium citrate results in increased abundance of Iron]] co-treated with Cytarabine] results in increased apoptotic process, in B-Lymphocytes, Cell Line, Tumor (PMID 39613235)
- [[Fatty Acids, Omega-3 results in increased abundance of [Eicosapentaenoic Acid co-treated with Docosahexaenoic Acids]] which co-treated with Cytarabine] results in increased apoptotic process, in B-Lymphocytes, Cell Line, Tumor (PMID 39613235)
- [[ferric ammonium citrate results in increased abundance of Iron] which co-treated with Cytarabine] results in increased apoptotic process, in B-Lymphocytes, Cell Line, Tumor (PMID 39613235)
- [[fludarabine co-treated with Cytarabine] co-treated with CSF3 protein] results in increased apoptotic process, in Tumor Cells, Cultured (PMID 7528855)
- [fludarabine co-treated with Cytarabine co-treated with Docetaxel] results in increased apoptotic process, in Tumor Cells, Cultured (PMID 9703875)
- [fludarabine co-treated with Cytarabine] results in increased apoptotic process, in Tumor Cells, Cultured (PMID 7528855, 9703875)
- Hydrogen Peroxide inhibits the reaction [Cytarabine results in increased apoptotic process], in Cell Line, Tumor (PMID 10891466)
- Imatinib Mesylate affects the reaction [Cytarabine results in increased apoptotic process], in Bone Marrow, Leukocytes, Mononuclear, Cells, Cultured (PMID 15815728)
- Mercaptoethanol inhibits the reaction [Cytarabine results in increased apoptotic process], in Blood Cells, HL-60 Cells (PMID 10353256)
- PDCD4 protein promotes the reaction [Cytarabine results in increased apoptotic process], in HL-60 Cells (PMID 20670480)
- phenyl-N-tert-butylnitrone inhibits the reaction [Cytarabine results in increased apoptotic process], in Blood Cells, HL-60 Cells (PMID 10353256)
- PRKCB protein alternative form inhibits the reaction [Cytarabine results in increased apoptotic process], in HL-60 Cells (PMID 9295281)
- triptolide promotes the reaction [Cytarabine results in increased apoptotic process], in Cell Line, Tumor (PMID 18922616)
- triptolide promotes the reaction [Cytarabine results in increased apoptotic process], in Tumor Cells, Cultured (PMID 18922616)
- Vitamin E inhibits the reaction [Cytarabine results in increased apoptotic process], in Blood Cells, HL-60 Cells (PMID 10353256)
- Cytarabine affects cell cycle, in Tumor Cells, Cultured (PMID 7900157)
- [Idarubicin co-treated with Cytarabine] affects cell cycle, in Tumor Cells, Cultured (PMID 18922616)
- AURKA mRNA results in decreased susceptibility to [Cytarabine results in increased cell death], in Cell Line, Tumor (PMID 20547440)
- Cytarabine promotes the reaction [venetoclax results in increased cell death], in Blood, Cell Line, Tumor (PMID 25373508)
- Cytarabine results in increased cell death, in Tumor Cells, Cultured (PMID 16840205)
- Cytarabine results in increased cell death, in Cell Line, Tumor (PMID 20547440)
- Cytarabine results in increased cell death, in Lymphocytes, Tumor Cells, Cultured (PMID 17031469)
- Cytarabine results in increased cell death, in Cerebrum, Cell Line, Tumor (PMID 11307620)
- Cytarabine results in increased cell death, in Blood, Cell Line, Tumor (PMID 25373508, 27099147)
- Cytarabine results in increased cell death, in Thorax, Cell Line, Tumor (PMID 24518598)
- Cytarabine results in increased cell death, in Lung, Cell Line, Tumor (PMID 24518598)
- Thalidomide promotes the reaction [Cytarabine results in increased cell death], in Tumor Cells, Cultured (PMID 16840205)
- [Thalidomide results in increased susceptibility to Cytarabine] which results in increased cell death, in Lymphocytes, Tumor Cells, Cultured (PMID 17031469)
- Cytarabine results in increased cell differentiation, in Cell Line, Tumor (PMID 2457505)
- BCL2 protein affects the reaction [Cytarabine results in decreased cell population proliferation], in HL-60 Cells (PMID 15631654)
- Cytarabine promotes the reaction [Ciclopirox results in decreased cell population proliferation], in Cells, Cultured (PMID 19589922)
- Cytarabine promotes the reaction [Gemcitabine results in decreased cell population proliferation], in Leukocytes, Mononuclear, Tumor Cells, Cultured (PMID 9172997)
- Cytarabine promotes the reaction [Hydrazones results in decreased cell population proliferation], in HL-60 Cells (PMID 28716444)
- Cytarabine promotes the reaction [(+)-JQ1 compound results in decreased cell population proliferation], in Blood, Tumor Cells, Cultured (PMID 23249862)
- Cytarabine promotes the reaction [Niclosamide results in decreased cell population proliferation], in HL-60 Cells (PMID 20215516)
- Cytarabine promotes the reaction [Niclosamide results in decreased cell population proliferation], in U937 Cells (PMID 20215516)
- Cytarabine results in decreased cell population proliferation, in HL-60 Cells (PMID 1450413, 15631654)
- Cytarabine results in decreased cell population proliferation, in Bone Marrow Cells (PMID 3567369)
- Cytarabine results in decreased cell population proliferation, in Blood, Tumor Cells, Cultured (PMID 23249862)
- Cytarabine results in decreased cell population proliferation, in Blood, Cell Line, Tumor (PMID 24930440)
- Cytarabine results in decreased cell population proliferation, in Jurkat Cells (PMID 24930440)
- [Depsipeptides co-treated with Cytarabine] results in decreased cell population proliferation, in Lung, Tumor Cells, Cultured (PMID 18560576)
- Imatinib Mesylate promotes the reaction [Cytarabine results in decreased cell population proliferation], in Bone Marrow, Leukocytes, Mononuclear, Cells, Cultured (PMID 15815728)
- (+)-JQ1 compound promotes the reaction [Cytarabine results in decreased cell population proliferation], in Blood, Tumor Cells, Cultured (PMID 23249862)
- PIXY321 fusion protein, recombinant promotes the reaction [Cytarabine results in decreased cell population proliferation], in HL-60 Cells (PMID 1450413)
- [Sorafenib co-treated with Cytarabine] results in decreased cell population proliferation, in Myeloid Cells, Cell Line, Tumor (PMID 18200035)
- [trichostatin A co-treated with Cytarabine] results in decreased cell population proliferation, in Lung, Tumor Cells, Cultured (PMID 18560576)
- bisphenol A inhibits the reaction [Cytarabine results in decreased cellular metabolic process], in HL-60 Cells (PMID 31714645)
- butylbenzyl phthalate inhibits the reaction [Cytarabine results in decreased cellular metabolic process], in U937 Cells (PMID 31629899)
- [butylbenzyl phthalate results in decreased susceptibility to Cytarabine] which results in increased cellular metabolic process, in U937 Cells (PMID 31629899)
- [Cytarabine co-treated with Fatty Acids, Omega-3] results in decreased cellular metabolic process, in B-Lymphocytes, Cell Line, Tumor (PMID 39613235)
- [Cytarabine co-treated with [Fatty Acids, Omega-3 results in increased abundance of [Eicosapentaenoic Acid co-treated with Docosahexaenoic Acids]]] results in decreased cellular metabolic process, in B-Lymphocytes, Cell Line, Tumor (PMID 39613235)
- [Cytarabine co-treated with [[ferric ammonium citrate results in increased abundance of Iron] co-treated with [Fatty Acids, Omega-3 results in increased abundance of [Eicosapentaenoic Acid co-treated with Docosahexaenoic Acids]]]] results in decreased cellular metabolic process, in B-Lymphocytes, Cell Line, Tumor (PMID 39613235)
- [Cytarabine co-treated with [ferric ammonium citrate results in increased abundance of Iron]] results in decreased cellular metabolic process, in B-Lymphocytes, Cell Line, Tumor (PMID 39613235)
- [Cytarabine co-treated with pinostrobin] results in decreased cellular metabolic process, in Myeloid Cells, Cell Line, Tumor (PMID 37777166)
- Cytarabine promotes the reaction [pinostrobin results in decreased cellular metabolic process], in Myeloid Cells, Cell Line, Tumor (PMID 37777166)
- Cytarabine results in decreased cellular metabolic process, in U937 Cells (PMID 31629899)
- Cytarabine results in decreased cellular metabolic process, in HL-60 Cells (PMID 31714645)
- Cytarabine results in decreased cellular metabolic process, in Spleen, Cell Line (PMID 33770205)
- Cytarabine results in decreased cellular metabolic process, in Myeloid Cells, Cell Line, Tumor (PMID 37777166)
- Cytarabine results in decreased cellular metabolic process, in B-Lymphocytes, Cell Line, Tumor (PMID 39613235)
- [Cytarabine results in increased susceptibility to pinostrobin] which results in decreased cellular metabolic process, in Myeloid Cells, Cell Line, Tumor (PMID 37777166)
- pinostrobin promotes the reaction [Cytarabine results in decreased cellular metabolic process], in Myeloid Cells, Cell Line, Tumor (PMID 37777166)
- [Cytarabine co-treated with [ferric ammonium citrate results in increased abundance of Iron]] results in increased detection of oxidative stress, in B-Lymphocytes, Cell Line, Tumor (PMID 39613235)
- [[Cytarabine co-treated with [ferric ammonium citrate results in increased abundance of Iron]] results in increased detection of oxidative stress] which results in increased abundance of Malondialdehyde, in B-Lymphocytes, Cell Line, Tumor (PMID 39613235)
- [[Cytarabine co-treated with [ferric ammonium citrate results in increased abundance of Iron]] results in increased detection of oxidative stress] which results in increased abundance of Reactive Oxygen Species, in B-Lymphocytes, Cell Line, Tumor (PMID 39613235)
- Cytarabine results in increased detection of oxidative stress, in B-Lymphocytes, Cell Line, Tumor (PMID 39613235)
- [Cytarabine results in increased detection of oxidative stress] which results in increased abundance of Malondialdehyde, in B-Lymphocytes, Cell Line, Tumor (PMID 39613235)
- [Cytarabine results in increased detection of oxidative stress] which results in increased abundance of Reactive Oxygen Species, in B-Lymphocytes, Cell Line, Tumor (PMID 39613235)
- [Fatty Acids, Omega-3 co-treated with Cytarabine] results in increased detection of oxidative stress, in B-Lymphocytes, Cell Line, Tumor (PMID 39613235)
- [[Fatty Acids, Omega-3 co-treated with Cytarabine] results in increased detection of oxidative stress] which results in increased abundance of Reactive Oxygen Species, in B-Lymphocytes, Cell Line, Tumor (PMID 39613235)
- [[[Fatty Acids, Omega-3 results in increased abundance of [Eicosapentaenoic Acid co-treated with Docosahexaenoic Acids]] co-treated with [ferric ammonium citrate results in increased abundance of Iron]] co-treated with Cytarabine] results in increased detection of oxidative stress, in B-Lymphocytes, Cell Line, Tumor (PMID 39613235)
- [[[[Fatty Acids, Omega-3 results in increased abundance of [Eicosapentaenoic Acid co-treated with Docosahexaenoic Acids]] co-treated with [ferric ammonium citrate results in increased abundance of Iron]] co-treated with Cytarabine] results in increased detection of oxidative stress] which results in increased abundance of Malondialdehyde, in B-Lymphocytes, Cell Line, Tumor (PMID 39613235)
- [[[[Fatty Acids, Omega-3 results in increased abundance of [Eicosapentaenoic Acid co-treated with Docosahexaenoic Acids]] co-treated with [ferric ammonium citrate results in increased abundance of Iron]] co-treated with Cytarabine] results in increased detection of oxidative stress] which results in increased abundance of Reactive Oxygen Species, in B-Lymphocytes, Cell Line, Tumor (PMID 39613235)
- [[Fatty Acids, Omega-3 results in increased abundance of [Eicosapentaenoic Acid co-treated with Docosahexaenoic Acids]] which co-treated with Cytarabine] results in increased detection of oxidative stress, in B-Lymphocytes, Cell Line, Tumor (PMID 39613235)
- [[[Fatty Acids, Omega-3 results in increased abundance of [Eicosapentaenoic Acid co-treated with Docosahexaenoic Acids]] which co-treated with Cytarabine] results in increased detection of oxidative stress] which results in increased abundance of Reactive Oxygen Species, in B-Lymphocytes, Cell Line, Tumor (PMID 39613235)
- [cyanoginosin LR co-treated with Cytarabine co-treated with Hydroxyurea] results in increased DNA catabolic process, in Hep G2 Cells (PMID 12467660)
- Cytarabine affects DNA methylation, in Cell Line, Tumor (PMID 2457505)
- Cytarabine results in decreased G1/S transition of mitotic cell cycle, in Cell Line (PMID 24675086)
- Cytarabine results in decreased hematopoietic stem cell proliferation, in Fetal Blood, Myeloid Progenitor Cells, Cells, Cultured (PMID 38290668)
- GAS5 protein promotes the reaction [Cytarabine results in decreased hematopoietic stem cell proliferation], in Fetal Blood, Myeloid Progenitor Cells, Cells, Cultured (PMID 38290668)
- [Cytarabine co-treated with [Fatty Acids, Omega-3 results in increased abundance of [Eicosapentaenoic Acid co-treated with Docosahexaenoic Acids]]] results in increased lactate dehydrogenase activity, in B-Lymphocytes, Cell Line, Tumor, Extracellular Fluid (PMID 39613235)
- [Cytarabine co-treated with Fatty Acids, Omega-3] results in increased lactate dehydrogenase activity, in B-Lymphocytes, Cell Line, Tumor, Extracellular Fluid (PMID 39613235)
- [Cytarabine co-treated with [[ferric ammonium citrate results in increased abundance of Iron] co-treated with [Fatty Acids, Omega-3 results in increased abundance of [Eicosapentaenoic Acid co-treated with Docosahexaenoic Acids]]]] results in increased lactate dehydrogenase activity, in B-Lymphocytes, Cell Line, Tumor, Extracellular Fluid (PMID 39613235)
- [Cytarabine co-treated with [ferric ammonium citrate results in increased abundance of Iron]] results in increased lactate dehydrogenase activity, in B-Lymphocytes, Cell Line, Tumor, Extracellular Fluid (PMID 39613235)
- Cytarabine results in increased lactate dehydrogenase activity, in B-Lymphocytes, Cell Line, Tumor, Extracellular Fluid (PMID 39613235)
- [[[Fatty Acids, Omega-3 results in increased abundance of [Eicosapentaenoic Acid co-treated with Docosahexaenoic Acids]] co-treated with [ferric ammonium citrate results in increased abundance of Iron]] co-treated with Cytarabine] affects mitotic cell cycle process, in B-Lymphocytes, Cell Line, Tumor (PMID 39613235)
- [[[[Fatty Acids, Omega-3 results in increased abundance of [Eicosapentaenoic Acid co-treated with Docosahexaenoic Acids]] co-treated with [ferric ammonium citrate results in increased abundance of Iron]] co-treated with Cytarabine] affects mitotic cell cycle process] which results in increased mitotic G1 phase, in B-Lymphocytes, Cell Line, Tumor (PMID 39613235)
- Cytarabine results in increased negative regulation of cell population proliferation, in Mammary Glands, Human, Cell Line, Tumor (PMID 32197950)
- Cytarabine promotes the reaction [Hydrazones results in increased negative regulation of mitotic cell cycle], in HL-60 Cells (PMID 28716444)
- Cytarabine results in increased negative regulation of mitotic cell cycle, in Cell Line (PMID 24675086)
- Cytarabine results in increased negative regulation of mitotic cell cycle, in HL-60 Cells (PMID 28716444)
- Arsenic Trioxide promotes the reaction [Cytarabine results in increased positive regulation of apoptotic process], in Cell Line, Tumor (PMID 22362285)
- Cytarabine results in increased positive regulation of apoptotic process, in Cell Line, Tumor (PMID 22362285)
- Cytarabine results in increased positive regulation of apoptotic process, in T-Lymphocytes, Cell Line, Tumor (PMID 22010212)
- Cytarabine results in increased positive regulation of cell death, in K562 Cells (PMID 23725749)
- Cytarabine results in increased positive regulation of cell death, in Pancreas, Cell Line, Tumor (PMID 25189999)
- [Gemcitabine results in decreased susceptibility to Gemcitabine] inhibits the reaction [Cytarabine results in increased positive regulation of cell death], in Pancreas, Cell Line, Tumor (PMID 25189999)
- Cytarabine results in decreased positive regulation of cell population proliferation, in Neural Crest, Cells, Cultured (PMID 28365849)
- Cytarabine results in decreased positive regulation of cell population proliferation, in Myeloid Progenitor Cells, Cell Line, Tumor (PMID 27807322)
- HMGB1 protein inhibits the reaction [Cytarabine results in decreased positive regulation of cell population proliferation], in Myeloid Progenitor Cells, Cell Line, Tumor (PMID 27807322)
- [Doxorubicin results in decreased response to antineoplastic agent] which results in decreased susceptibility to Cytarabine, in HL-60 Cells (PMID 27736728)
- [Gemcitabine results in decreased response to antineoplastic agent] which results in decreased susceptibility to Cytarabine, in Pancreas, Cell Line, Tumor (PMID 25189999)
- [Melphalan results in decreased response to antineoplastic agent] which results in decreased susceptibility to Cytarabine, in Myeloid Progenitor Cells, Cell Line, Tumor (PMID 25351371)
